CTP biosynthesis via de novo pathway: steps and enzymes across species

Class: Pyrimidine metabolism. Curated in 786 organisms.

Sub-pathway: UDP from UMP (UMPK route)
Step 1 of 1:
- Uridylate kinase (EC 2.7.4.22), 553 proteins: UMP + ATP = UDP + ADP
- Uridylate kinase PUMPKIN, chloroplastic (EC 2.7.4.22), 1 protein: UMP + ATP = UDP + ADP

Sub-pathway: CTP from UDP
Step 2 of 2:
- CTP synthase (EC 6.3.4.2), 678 proteins: UTP + L-glutamine + ATP + H2O = CTP + L-glutamate + ADP + phosphate + 2 H(+); L-glutamine + H2O = L-glutamate + NH4(+); UTP + NH4(+) + ATP = CTP + ADP + phosphate + 2 H(+)
- CTP synthase 2 (EC 6.3.4.2), 8 proteins: UTP + L-glutamine + ATP + H2O = CTP + L-glutamate + ADP + phosphate + 2 H(+); L-glutamine + H2O = L-glutamate + NH4(+); UTP + NH4(+) + ATP = CTP + ADP + phosphate + 2 H(+)
- CTP synthase 1 (EC 6.3.4.2, 3.5.1.-), 4 proteins: UTP + L-glutamine + ATP + H2O = CTP + L-glutamate + ADP + phosphate + 2 H(+); L-glutamine + H2O = L-glutamate + NH4(+); UTP + NH4(+) + ATP = CTP + ADP + phosphate + 2 H(+); L-asparaginyl-[protein] + H2O = L-aspartyl-[protein] + NH4(+)
- CTP synthase 1-A (EC 6.3.4.2, 3.5.1.-), 1 protein: UTP + L-glutamine + ATP + H2O = CTP + L-glutamate + ADP + phosphate + 2 H(+); L-glutamine + H2O = L-glutamate + NH4(+); UTP + NH4(+) + ATP = CTP + ADP + phosphate + 2 H(+); L-asparaginyl-[protein] + H2O = L-aspartyl-[protein] + NH4(+)
- CTP synthase 1-B (EC 6.3.4.2, 3.5.1.-), 1 protein: UTP + L-glutamine + ATP + H2O = CTP + L-glutamate + ADP + phosphate + 2 H(+); L-glutamine + H2O = L-glutamate + NH4(+); UTP + NH4(+) + ATP = CTP + ADP + phosphate + 2 H(+); L-asparaginyl-[protein] + H2O = L-aspartyl-[protein] + NH4(+)
- Putative CTP synthase (EC 6.3.4.2), 1 protein: UTP + L-glutamine + ATP + H2O = CTP + L-glutamate + ADP + phosphate + 2 H(+); L-glutamine + H2O = L-glutamate + NH4(+); UTP + NH4(+) + ATP = CTP + ADP + phosphate + 2 H(+)
- CTP synthase 1 (EC 6.3.4.2), 1 protein: UTP + L-glutamine + ATP + H2O = CTP + L-glutamate + ADP + phosphate + 2 H(+)
